CBG on AD models
Anti-Inflammatory Effects of Cannabigerol In Vitro and In Vivo Are Mediated Through the JAK/STAT/NFκB Signaling Pathway. Ga Hee Jeong, et al. Cells. 2025 Jan;14(2). PMC11764157, F6

Effects of CBG on AD models. In the DNCB-induced AD model, the JAK/STAT signaling and NF-κB signaling pathways are activated by the combination of various inflammatory cytokines that have been found to have therapeutic effects on AD by modulating the signaling of these pathways. CBG, cannabigerol; AD, atopic dermatitis; DNCB, 1-chloro-2,4-dinitrobenzene

Possible Homo sapiens genes, matched automatically to the figure's text: IL1B, TSLP, IL33, JAK2, JAK1, TYK2
